rosin
Mus musculus, Comparative Toxicogenomics Database, MeSH C013893

Effects on cell and tissue processes:
- rosin results in increased apoptotic process, in Spleen, T-Lymphocytes, Cells, Cultured (PMID 28189478)
